Reaction: 2-Hydroxy-6-oxo-6-(4'-chlorophenyl)-hexa-2,4-dienoate = 4'-chlorobiphenyl-2,3-diol + O2
Mass and charge balanced.
Compounds:
- 2-Hydroxy-6-oxo-6-(4'-chlorophenyl)-hexa-2,4-dienoate (MNXM1364472; keggC:C06587), C12H9ClO4, charge 0, SMILES O=C(/C=C\C=C(/O)C(=O)O)C1=CC=C(Cl)C=C1
- 4'-chlorobiphenyl-2,3-diol (MNXM6854; chebi:28979), C12H9ClO2, charge 0, SMILES OC1=CC=CC(C2=CC=C(Cl)C=C2)=C1O
- O2 (MNXM735438; chebi:15379), O2, charge 0, SMILES O=O

The same reaction in each source database:
- KEGG: 2,3-Dihydroxy-4'-chlorobiphenyl + Oxygen <=> 2-Hydroxy-6-oxo-6-(4'-chlorophenyl)-hexa-2,4-dienoate

Names: 2,3-dihydroxy-4'-chlorobiphenyl:oxygen 1,2-oxidoreductase (decyclizing); biphenyl-2,3-diol 1,2-dioxygenase
EC numbers: 1.13.11.39 (biphenyl-2,3-diol 1,2-dioxygenase)
Source identifiers: KEGG R05245
MetaNetX MNXR195815
